Amer1 (MGI:MGI:1919595)
Organism: Mus musculus
Type: Gene Ontology causal activity model

Annotated activities:
- Amer1 acts causally upstream of or within kidney development [mutant phenotype: PMID 21571217]
- Amer1 acts causally upstream of or within adipose tissue development [mutant phenotype: PMID 21571217]
- Amer1 acts causally upstream of or within bone development [mutant phenotype: PMID 21571217]
- Amer1 acts causally upstream of or within mesenchymal cell differentiation involved in kidney development [mutant phenotype: PMID 21571217]